Organism: Homo sapiens

Complexes listed under this subunit:
[this subunit] x2 [PDB; PDB:1v84, PDB:1v82, PDB:1v83]

Subunit: B3GAT1